# acetaldehyde
Type: small molecule
Organism: Homo sapiens
Identifier: CHEBI:15343

Curated causal relations that act on it:
DERA (Deoxyribose-phosphate aldolase) up-regulates the quantity of acetaldehyde (small molecule) by chemical modification.
  Evidence (PMID 25229427; Homo sapiens): Deoxyribose-phosphate aldolase (EC 4.1.2.4), which converts 2-deoxy-d-ribose-5-phosphate into glyceraldehyde-3-phosphate and acetaldehyde, belongs to the core metabolism of living organisms. his study provides the first experimental evidence that DERA, which is mainly expressed in lung, liver and colon, is the human deoxyribose phosphate aldolase.

2-deoxy-D-ribofuranose 5-phosphate(2-) (small molecule) up-regulates the quantity of acetaldehyde (small molecule) as its precursor.
  Evidence (PMID 25229427; Homo sapiens): Deoxyribose-phosphate aldolase (EC 4.1.2.4), which converts 2-deoxy-d-ribose-5-phosphate into glyceraldehyde-3-phosphate and acetaldehyde, belongs to the core metabolism of living organisms. his study provides the first experimental evidence that DERA, which is mainly expressed in lung, liver and colon, is the human deoxyribose phosphate aldolase.